Organism: Homo sapiens

Regulation collected from pathway and interaction resources:
- AKT1 (RAC-alpha serine/threonine-protein kinase) acts on [this gene product] [PhosphoSite, dbPTM; PMID 16490346, 23386617]
- AKT2 (RAC-beta serine/threonine-protein kinase) inhibits [this gene product] [Reactome, SIGNOR; PMID 21148297]
- FOXP3 (Forkhead box protein P3) regulates transcription of [this gene product] [HTRIdb; PMID 20554955]
- Phosphorylation at Ser486 by AKT1 [PhosphoSite, dbPTM; PMID 16490346]; AKT2 [Reactome, SIGNOR; PMID 21148297]
- Phosphorylation at Ser696 by AKT1 [dbPTM; PMID 16490346]; AKT2 [Reactome, SIGNOR; PMID 21148297]
- Phosphorylation at Thr715 by AKT1 [PhosphoSite, dbPTM; PMID 16490346]; AKT2 [Reactome, SIGNOR; PMID 21148297]

Intercellular roles and location: ecm, extracellular, intracellular, transmembrane

Target: RALGAPA2
Identifier: Q2PPJ7
Protein name: Ral GTPase-activating protein subunit alpha-2